MIBiG BGC0001537: butyrolactol A

Organism: Streptomyces sp. NBRC 110030 (NCBI taxon 1550033)
Biosynthetic class: PKS
Locus: NZ_BBOK01000014.1, positions 7976-76904
Annotation: completeness unknown, quality questionable.

Compounds
- butyrolactol A: C28H46O9, 526.3142 Da; SMILES CC(CC=CC=CCCC=CC=CCCC(C)(C)C)C(O)C(O)C(O)C(O)C(O)C1OC(=O)C(O)C1O; bioactivity: antifungal; database ids npatlas:NPA012033

Genes, in cluster order
- APK71_RS29920 (WP_234353270.1; 6061 aa, - strand): type I polyketide synthase. predicted role: biosynthetic; domain order PKS_AT - ACP - PKS_KS(Modular-KS) - PKS_AT - PKS_DH - PKS_ER - PKS_KR - ACP - PKS_KS(Modular-KS) - PKS_AT - PKS_KR - PKS_PP - PKS_KS(Modular-KS) - PKS_AT - PKS_DH - PKS_KR - ACP - PKS_Docking_Cterm
- APK71_RS29925 (WP_055469546.1; 473 aa, - strand): carboxyl transferase domain-containing protein. predicted role: biosynthetic, additional
- APK71_RS29930 (WP_055469547.1; 676 aa, + strand): helix-turn-helix transcriptional regulator. predicted role: regulatory
- APK71_RS29935 (WP_234353271.1; 2087 aa, + strand): type I polyketide synthase. predicted role: biosynthetic; domain order PKS_KS(Modular-KS) - PKS_AT - PKS_DH - PKS_ER - PKS_KR - PKS_PP - PKS_Docking_Cterm
- APK71_RS29940 (WP_055469548.1; 3365 aa, + strand): type I polyketide synthase. predicted role: biosynthetic; domain order PKS_Docking_Nterm - PKS_KS(Modular-KS) - PKS_AT - PKS_DH - PKS_KR - PKS_PP - PKS_KS(Modular-KS) - PKS_AT - PKS_DH - PKS_KR - PKS_PP - PKS_Docking_Cterm
- APK71_RS29945 (WP_055469549.1; 3462 aa, + strand): type I polyketide synthase. predicted role: biosynthetic; domain order PKS_Docking_Nterm - PKS_KS(Modular-KS) - PKS_AT - PKS_DH - PKS_ER - PKS_KR - PKS_PP - PKS_KS(Hybrid-KS) - PKS_KR - PCP
- APK71_RS29950 (WP_055469550.1; 3135 aa, + strand): type I polyketide synthase. predicted role: biosynthetic; domain order PKS_KS(Hybrid-KS) - PKS_AT - PKS_KR - PCP - PKS_KS(Hybrid-KS) - PKS_AT - PKS_KR - PCP
- APK71_RS29955 (WP_055469551.1; 1169 aa, + strand): SDR family NAD(P)-dependent oxidoreductase. predicted role: biosynthetic, additional; domain order PKS_KS(Hybrid-KS) - PKS_DHt - PKS_KR - PCP
- APK71_RS29960 (WP_055469552.1; 301 aa, + strand): 3-hydroxyacyl-CoA dehydrogenase NAD-binding domain-containing protein. predicted role: biosynthetic, additional
- APK71_RS29965 (WP_030403675.1; 88 aa, + strand): acyl carrier protein. predicted role: biosynthetic, additional; domain order PP-binding
- APK71_RS29970 (WP_055469553.1; 381 aa, + strand): acyl-CoA dehydrogenase family protein. predicted role: biosynthetic, additional; domains Acyl-CoA_dh_N, Acyl-CoA_dh_M, Acyl-CoA_dh_1
- APK71_RS29975 (WP_055469554.1; 356 aa, + strand): HAD-IIIC family phosphatase. predicted role: biosynthetic, additional; domain order FkbH
- APK71_RS29980 (WP_030403672.1; 261 aa, + strand): alpha/beta fold hydrolase. predicted role: biosynthetic, additional; domain order Thioesterase
- APK71_RS29985 (WP_055469555.1; 448 aa, + strand): MFS transporter
- APK71_RS29990 (WP_055469556.1; 417 aa, + strand): hypothetical protein

References: PMID 26337155